Casp4 (MGI:MGI:107700)
Organism: Mus musculus
Type: Gene Ontology causal activity model

Annotated activities:
- Casp4 acts causally upstream of or within proteolysis [PMID 12819136]
- Casp4 acts causally upstream of or within ectopic germ cell programmed cell death (occurs in oocyte) [PMID 11536012]
- Casp4 acts causally upstream of or within pyroptotic inflammatory response (occurs in bone marrow macrophage) [PMID 22002608]
- Casp4 acts causally upstream of or within positive regulation of interleukin-1 beta production [PMID 22002608]
- Casp4 has peptidase activity [PMID 12819136]